H2AX complex II

Organism: Homo sapiens

Subunits
Calreticulin (CALR, UniProt P27797). Molecular calcium-binding chaperone promoting folding, oligomeric assembly and quality control in the ER via the calreticulin/calnexin cycle. This lectin interacts transiently with almost all of the monoglucosylated glycoproteins that are synthesized in the ER. Interacts with the DNA-binding domain of NR3C1 and mediates its nuclear export
Y-box-binding protein 3 (YBX3, UniProt P16989). Binds to the GM-CSF promoter. Seems to act as a repressor. Binds also to full length mRNA and to short RNA sequences containing the consensus site 5'-UCCAUCA-3'. May have a role in translation repression (By similarity).
Histone H2AX (H2AFX, UniProt P16104). Variant histone H2A which replaces conventional H2A in a subset of nucleosomes. Nucleosomes wrap and compact DNA into chromatin, limiting DNA accessibility to the cellular machineries which require DNA as a template. Histones thereby play a central role in transcription regulation, DNA repair, DNA replication and chromosomal stability. DNA accessibility is regulated via a complex set of post-translational modifications of histones, also called histone code, and nucleosome remodeling. Required for checkpoint-mediated arrest of cell cycle progression in response to low doses of ionizing radiation and for efficient repair of DNA double strand breaks (DSBs) specifically when modified by C-terminal phosphorylation.
Histone H2B type 1-B (HIST1H2BB, UniProt P33778). Core component of nucleosome. Nucleosomes wrap and compact DNA into chromatin, limiting DNA accessibility to the cellular machineries which require DNA as a template. Histones thereby play a central role in transcription regulation, DNA repair, DNA replication and chromosomal stability. DNA accessibility is regulated via a complex set of post-translational modifications of histones, also called histone code, and nucleosome remodeling.
Histone H2B type 1-M (HIST1H2BM, UniProt Q99879). Core component of nucleosome. Nucleosomes wrap and compact DNA into chromatin, limiting DNA accessibility to the cellular machineries which require DNA as a template. Histones thereby play a central role in transcription regulation, DNA repair, DNA replication and chromosomal stability. DNA accessibility is regulated via a complex set of post-translational modifications of histones, also called histone code, and nucleosome remodeling.
Histone H4 (HIST1H4A, UniProt P62805). Core component of nucleosome. Nucleosomes wrap and compact DNA into chromatin, limiting DNA accessibility to the cellular machineries which require DNA as a template. Histones thereby play a central role in transcription regulation, DNA repair, DNA replication and chromosomal stability. DNA accessibility is regulated via a complex set of post-translational modifications of histones, also called histone code, and nucleosome remodeling.
Histone H2B type 3-B (HIST3H2BB, UniProt Q8N257). Core component of nucleosome. Nucleosomes wrap and compact DNA into chromatin, limiting DNA accessibility to the cellular machineries which require DNA as a template. Histones thereby play a central role in transcription regulation, DNA repair, DNA replication and chromosomal stability. DNA accessibility is regulated via a complex set of post-translational modifications of histones, also called histone code, and nucleosome remodeling.
Endoplasmic reticulum chaperone BiP (HSPA5, UniProt P11021), EC 3.6.4.10. Endoplasmic reticulum chaperone that plays a key role in protein folding and quality control in the endoplasmic reticulum lumen (PubMed:2294010, PubMed:23769672, PubMed:23990668, PubMed:28332555). Involved in the correct folding of proteins and degradation of misfolded proteins via its interaction with DNAJC10/ERdj5, probably to facilitate the release of DNAJC10/ERdj5 from its substrate (By similarity). Acts as a key repressor of the ERN1/IRE1-mediated unfolded protein response (UPR) (PubMed:1550958, PubMed:19538957). In the unstressed endoplasmic reticulum, recruited by DNAJB9/ERdj4 to the luminal region of ERN1/IRE1, leading to disrupt the dimerization of ERN1/IRE1, thereby inactivating ERN1/IRE1 (By similarity). Accumulation of misfolded protein in the endoplasmic reticulum causes release of HSPA5/BiP from ERN1/IRE1, allowing homodimerization and subsequent activation of ERN1/IRE1 (By similarity).
Nucleophosmin (NPM1, UniProt P06748). Involved in diverse cellular processes such as ribosome biogenesis, centrosome duplication, protein chaperoning, histone assembly, cell proliferation, and regulation of tumor suppressors p53/TP53 and ARF. Binds ribosome presumably to drive ribosome nuclear export. Associated with nucleolar ribonucleoprotein structures and bind single-stranded nucleic acids. Acts as a chaperonin for the core histones H3, H2B and H4. Stimulates APEX1 endonuclease activity on apurinic/apyrimidinic (AP) double-stranded DNA but inhibits APEX1 endonuclease activity on AP single-stranded RNA. May exert a control of APEX1 endonuclease activity within nucleoli devoted to repair AP on rDNA and the removal of oxidized rRNA molecules. In concert with BRCA2, regulates centrosome duplication. Regulates centriole duplication: phosphorylation by PLK2 is able to trigger centriole replication. Negatively regulates the activation of EIF2AK2/PKR and suppresses apoptosis through inhibition of EIF2AK2/PKR autophosphorylation.
Pentatricopeptide repeat domain-containing protein 3, mitochondrial (PTCD3, UniProt Q96EY7). Mitochondrial RNA-binding protein that has a role in mitochondrial translation.